# RocR - Bacillales

Organism: Bacillales
Source: RegPrecise 3
Regulator type: Transcription factor
Regulation mode: activator
Genomes: Bacillus clausii KSM-K16 (2 genes); Bacillus subtilis subsp. subtilis str. 168 (7 genes); Bacillus cereus ATCC 14579 (1 genes); Geobacillus kaustophilus HTA426 (5 genes); Bacillus halodurans C-125 (5 genes); Bacillus licheniformis DSM 13 (4 genes); Bacillus pumilus SAFR-032 (3 genes); Bacillus amyloliquefaciens FZB42 (7 genes)
Most common sites: CGCAAAAA-(1)-ATTTTTCG, TGCAAAAA-(1)-TTTTTTCT, AGAAAAAA-(1)-TTTTTGCA, CGAAAAAT-(1)-TTTTTGCG, TGCAAAAG-(1)-ATTTTGCA, TGCAAAAT-(1)-CTTTTGCA

Regulated gene orthologs, most conserved first:
- rocR (Transcriptional activator of arginine utilization, Fis family): 8 of 8 genomes (ABC0016, BSU40350, BC0473, GK0185, BH3944, BLi00421, BPUM_3061, RBAM_037260)
- rocD (Ornithine aminotransferase (EC 2.6.1.13)): 7 of 8 genomes (ABC0017, BSU40340, GK0188, BH3943, BLi00422, BPUM_3060, RBAM_037250)
- rocA (Delta-1-pyrroline-5-carboxylate dehydrogenase (EC 1.5.1.12)): 4 of 8 genomes (BSU37780, GK0187, BH3940, RBAM_034980)
- rocC (Arginine/ornithine permease): 4 of 8 genomes (BSU37760, GK0186, BPUM_3059, RBAM_034960)
- rocE (Arginine/ornithine/gamma-aminobutyrate permease): 3 of 8 genomes (BSU40330, BLi00423, RBAM_037240)
- rocF (Arginase (EC 3.5.3.1)): 3 of 8 genomes (BSU40320, BLi00424, RBAM_037230)
- rocB (Putative N-deacylase involved in arginine and ornithine utilization): 2 of 8 genomes (BSU37770, RBAM_034970)
- rocG (NAD-specific glutamate dehydrogenase (EC 1.4.1.2)): 2 of 8 genomes (GK0189, BH3942)
- BH3941 (Hypothetical protein): 1 of 8 genomes (BH3941)

Biological process: Arginine degradation; Ornithine degradation
Effector: Ornithine; L-citrulline
Regulator family: Fis
